Automatic matches of the figure's words to Homo sapiens gene names (unchecked): JAK1, TYK2, PIAS1, PIAS3

Caption: (A) Evolutionary timeline summarizing key events in chordate/vertebrate evolution. Key evolutionary events are shown, including the divergence of protostomes (solid grey line) from deuterostomes, the subsequent divergence of urochordates (broken grey line) from other chordates, and finally ray-finned fish (including teleosts) (dotted black line) from lobe-finned fish (including terapods) (black line), with relevant present-day groupings (insect, urochordate, teleost, and tetrapod) indicated. Whole genome duplications (1R, 2R, 3R) are indicated with short red lines. (B–D) Model for the evolution of JAK-STAT pathway components: JAK (B), SHP (C), and PIAS (D) families. Red ovals indicate the likely core members at the time of protostomes/deuterostomes and urochordate/chordate divergence, while the grey shaded rectangle represents ray-finned/lobe-finned fish ‘core’ signaling components present at the time of divergence. Lineage-specific/local duplications are indicated by red dots and gene conversion indicated by a red square.
Paper: Evolution of JAK-STAT Pathway Components: Mechanisms and Role in Immune System Development. Clifford Liongue, et al. PLoS One. 2012;7(3):e32777. PMC3296744, F11
Pathway figure: Evolution of JAK-STAT Pathway Components: Mechanisms and Role in Immune System Development
